NMN(-) (Homo sapiens): relations recorded in Recon X
The pairs below are inferred automatically from reactions and complexes. Any citations are for those, not for the pair itself.

NMN(-) is produced from 5-O-phosphonato-alpha-D-ribofuranosyl diphosphate(5-) [PMID 19513556]; Diphosphate; N-ribosylnicotinamide [PMID 8809081, 10613898, 15137942, 17914902, 19531469, 21504897]; NAD(1-) [PMID 1637327, 2129526, 21933152]; ammonium [PMID 7021549]; nicotinamide [PMID 19513556]; nicotinate D-ribonucleotide(2-) [PMID 7021549].
NMN(-) is used to produce Diphosphate [PMID 11027696, 11248244, 12574164]; NAD(1-) [PMID 11027696, 11248244, 12574164]; ammonium [PMID 7021549]; nicotinate D-ribonucleotide(2-) [PMID 7021549].